Kinetic measurements of one enzymatic reaction
Curvularia inaequalis: chloride peroxidase (EC 1.11.1.10).
  forward direction; recombinant; pH 6.3; concentration(H2O2) 0.002 M, concentration(unknown compound) 1e-08 M, concentration(Cl-) 0 to 0.005 M, kcat 7.3 s^-1, kcat/Km(Cl-) 710 M^-1 s^-1, Km(Cl-) 1.02e-05 M
Curvularia inaequalis: chloride peroxidase (EC 1.11.1.10), CPO (P49053).
  forward direction; recombinant; pH 5; concentration(H2O2) 0.002 M, kcat/Km(Cl-) 2e+04 M^-1 s^-1, Km(Cl-) 1.15e-06 M, concentration(unknown compound) 1e-08 M, concentration(Cl-) 0 to 0.005 M, kcat 23 s^-1
  forward direction

Reaction: H2O2 + Monochlorodimedone + Cl- <-> Dichlorodimedon + H2O (SABIO-RK)